# PKMYT1
Organism: Homo sapiens

Complexes listed under this subunit:
- PKMYT1 x2 [PDB; PDB:8d6d, PDB:9lgl, PDB:9lid, PDB:8d6e, PDB:9lgv, PDB:5vcw, PDB:8d6f, PDB:8d6c]